Dopaminergic transcription
Parkinson's Disease Map. Organism: Homo sapiens.

Interactions:
1. NR4A2 [nucleus] => NR4A2 {sumo} [nucleus] (catalysed by PIAS4 [nucleus]; PMID 23358114)
2. NR4A2 [nucleus] => TF NR4A2 (NR4A2) {active} [nucleus] (inhibited by PIAS4 [nucleus], NCOR2 [nucleus], SNCA [nucleus]; catalysed by PITX3 [nucleus], PIN1 [nucleus], FOXA2 [nucleus], RXRA [nucleus]; PMID 28348207, 19144721, 16731528, 20049900, 22789442, 24874548, 23863478, 23358114, 25759364, 26490873, 24496614)
3. TF NR4A2 (NR4A2) {active} [nucleus] activates PITX3 mRNA [nucleus] (PMID 22363463)
4. TF NR4A2 (NR4A2) {active} [nucleus] activates SOD1 mRNA [nucleus] (PMID 23341612, 20566846)
5. TF NR4A2 (NR4A2) {active} [nucleus] activates COX8A mRNA [nucleus] (PMID 23341612)
6. TF NR4A2 (NR4A2) {active} [nucleus] activates DDC mRNA [nucleus] (PMID 16243425)
7. TF NR4A2 (NR4A2) {active} [nucleus] activates COX5B mRNA [nucleus] (PMID 23341612)
8. TF NR4A2 (NR4A2) {active} [nucleus] activates COX6A1 mRNA [nucleus] (PMID 23341612)
9. TF NR4A2 (NR4A2) {active} [nucleus] activates BDNF mRNA [nucleus] (PMID 22294685)
10. TF NR4A2 (NR4A2) {active} [nucleus] activates NDUFB8 mRNA [nucleus] (PMID 23341612)
11. TF NR4A2 (NR4A2) {active} [nucleus] activates VIP mRNA [nucleus] (PMID 19144721)
12. TF NR4A2 (NR4A2) {active} [nucleus] activates ALDH1A1 mRNA [nucleus] (PMID 19144721)
13. TF NR4A2 (NR4A2) {active} [nucleus] activates COX5A mRNA [nucleus] (PMID 23341612)
14. TF NR4A2 (NR4A2) {active} [nucleus] activates SESN3 mRNA [nucleus] (PMID 20566846)
15. TF NR4A2 (NR4A2) {active} [nucleus] activates GCH1 mRNA [nucleus] (PMID 22194714, 17394463)
16. TF NR4A2 (NR4A2) {active} [nucleus] activates ADCYAP1 mRNA [nucleus] (PMID 20566846)
17. TF NR4A2 (NR4A2) {active} [nucleus] activates DRD2 mRNA [nucleus] (PMID 19144721)
18. TF NR4A2 (NR4A2) {active} [nucleus] activates SLC18A2 mRNA [nucleus] (PMID 23341612, 16243425)
19. TF NR4A2 (NR4A2) {active} [nucleus] activates RET mRNA [nucleus] (PMID 23220632, 26555190, 16243425, 26490873)
20. TF NR4A2 (NR4A2) {active} [nucleus] activates SLC6A3 mRNA [nucleus] (PMID 16243425)
21. TF NR4A2 (NR4A2) {active} [nucleus] activates CFLAR mRNA [nucleus] (PMID 20566846)
22. TF NR4A2 (NR4A2) {active} [nucleus] activates PRKAA2 mRNA [nucleus] (PMID 20566846)
23. TF NR4A2 (NR4A2) {active} [nucleus] activates TH mRNA [nucleus] (PMID 23341612, 16243425)
24. PITX3 mRNA [nucleus] => PITX3 [neuron] (translation; inhibited by MIR133B [nucleus]; PMID 19754401, 17761882)
25. COX8A mRNA [nucleus] activates mitochondrial biogenesis [nucleus] (PMID 21179059)
26. DDC mRNA [nucleus] activates dopamine metabolism [nucleus] (PMID 16243425)
27. DDC mRNA [nucleus] activates dopamine metabolism [nucleus] (PMID 25249938)
28. COX5B mRNA [nucleus] activates mitochondrial biogenesis [nucleus] (PMID 21179059)
29. COX6A1 mRNA [nucleus] activates mitochondrial biogenesis [nucleus] (PMID 21179059)
30. BDNF mRNA [nucleus] activates neuron survival [nucleus] (PMID 22294685)
31. BDNF mRNA [nucleus] activates neuron survival [nucleus] (PMID 21900559, 19754401)
32. NDUFB8 mRNA [nucleus] activates mitochondrial biogenesis [nucleus] (PMID 21179059)
33. ALDH1A1 mRNA [nucleus] activates retinoic acid synthesis [nucleus] (PMID 22069189, 17592014)
34. ALDH1A1 mRNA [nucleus] activates dopamine metabolism [nucleus] (PMID 25249938)
35. ALDH1A1 mRNA [nucleus] activates dopamine metabolism [nucleus] (PMID 19144721)
36. COX5A mRNA [nucleus] activates mitochondrial biogenesis [nucleus] (PMID 21179059)
37. GCH1 mRNA [nucleus] activates dopamine metabolism [nucleus] (PMID 22194714, 17394463)
38. DRD2 mRNA [nucleus] activates dopamine metabolism [nucleus] (PMID 16243425)
39. DRD2 mRNA [nucleus] activates dopamine metabolism [nucleus] (PMID 26283356)
40. SLC18A2 mRNA [nucleus] activates dopamine metabolism [nucleus] (PMID 26123485)
41. SLC18A2 mRNA [nucleus] activates dopamine metabolism [nucleus] (PMID 16243425)
42. RET mRNA [nucleus] activates neuron survival [nucleus] (PMID 23220632, 26555190, 16243425)
43. SLC6A3 mRNA [nucleus] activates dopamine metabolism [nucleus] (PMID 26123485)
44. SLC6A3 mRNA [nucleus] activates dopamine metabolism [nucleus] (PMID 16243425)
45. TH mRNA [nucleus] activates dopamine metabolism [nucleus] (PMID 23341612, 25249938)
46. TH mRNA [nucleus] activates dopamine metabolism [nucleus] (PMID 23341612, 16243425)
47. PIAS4 [nucleus] activates PARK7 {active} [nucleus] (PMID 15976810)
48. SFPQ [nucleus] => SFPQ {sumo, active} [nucleus] (inhibited by PARK7 {active} [nucleus]; PMID 16731528)
49. SFPQ {sumo, active} [nucleus] inhibits TH mRNA [nucleus] (PMID 16731528)
50. PBX1 [nucleus] activates TF PITX3 (PITX3) {active} [nucleus] (PMID 27354364)
51. TF PITX3 (PITX3) {active} [nucleus] activates GDNF mRNA [nucleus] (PMID 21900559, 19754401, 25501001)
52. TF PITX3 (PITX3) {active} [nucleus] activates RGS6 mRNA [nucleus] (PMID 25501001)
53. TF PITX3 (PITX3) {active} [nucleus] activates TH mRNA [nucleus] (PMID 19754401)
54. TF PITX3 (PITX3) {active} [nucleus] inhibits EN1 [nucleus] (PMID 22069189, 23863478)
55. TF PITX3 (PITX3) {active} [nucleus] activates MIR133B [nucleus] (PMID 19754401)
56. TF PITX3 (PITX3) {active} [nucleus] activates ALDH1A1 mRNA [nucleus] (PMID 22069189, 19144721, 25501001)
57. TF PITX3 (PITX3) {active} [nucleus] activates DRD2 mRNA [nucleus] (PMID 25501001)
58. TF PITX3 (PITX3) {active} [nucleus] activates SLC18A2 mRNA [nucleus] (PMID 19780901, 22069189, 26123485, 25501001)
59. TF PITX3 (PITX3) {active} [nucleus] activates KCNJ6 mRNA [nucleus] (PMID 26431946, 15691706)
60. TF PITX3 (PITX3) {active} [nucleus] activates SLC6A3 mRNA [nucleus] (PMID 19780901, 22069189, 26123485)
61. TF PITX3 (PITX3) {active} [nucleus] activates BDNF mRNA [nucleus] (PMID 21900559, 19754401, 25501001)
62. GDNF mRNA [nucleus] activates neuron survival [nucleus] (PMID 19754401)
63. KCNJ6 mRNA [nucleus] activates pacemaking activity [nucleus] (PMID 26431946)
64. LRRK2 {mutated G2019S} [nucleus] inhibits TF PITX3 (PITX3) {active} [nucleus] (PMID 26123485)
65. TF FOXA1/2 (FOXA1:FOXA2) {active} [nucleus] activates EN1 mRNA [nucleus] (PMID 26283356, 25249938)
66. TF FOXA1/2 (FOXA1:FOXA2) {active} [nucleus] activates NR4A2 mRNA [nucleus] (PMID 26283356, 23637192, 25249938)
67. TF FOXA1/2 (FOXA1:FOXA2) {active} [nucleus] activates DRD2 mRNA [nucleus] (PMID 26283356)
68. TF FOXA1/2 (FOXA1:FOXA2) {active} [nucleus] activates NKX6-1 mRNA [nucleus] (PMID 20035737)
69. TF FOXA1/2 (FOXA1:FOXA2) {active} [nucleus] activates DDC mRNA [nucleus] (PMID 26283356, 25249938)
70. TF FOXA1/2 (FOXA1:FOXA2) {active} [nucleus] activates ALDH1A1 mRNA [nucleus] (PMID 26283356, 25249938)
71. TF FOXA1/2 (FOXA1:FOXA2) {active} [nucleus] activates SLC18A2 mRNA [nucleus] (PMID 26283356)
72. TF FOXA1/2 (FOXA1:FOXA2) {active} [nucleus] activates TH mRNA [nucleus] (PMID 26283356, 25249938)
73. TF FOXA1/2 (FOXA1:FOXA2) {active} [nucleus] activates LMX1A mRNA [nucleus] (PMID 19607821, 25249938)
74. TF FOXA1/2 (FOXA1:FOXA2) {active} [nucleus] activates LMX1B mRNA [nucleus] (PMID 19607821, 25249938)
75. TF FOXA1/2 (FOXA1:FOXA2) {active} [nucleus] activates SLC6A3 mRNA [nucleus] (PMID 26283356)
76. TF LMX1A/B (LMX1B:LMX1A) {active} [nucleus] activates TFEB mRNA [nucleus] (PMID 23610405, 26007211)
77. TF LMX1A/B (LMX1B:LMX1A) {active} [nucleus] activates FOXO1 mRNA [nucleus] (PMID 25915474)
78. TF LMX1A/B (LMX1B:LMX1A) {active} [nucleus] activates NRF1 mRNA [nucleus] (PMID 27407143)
79. TF LMX1A/B (LMX1B:LMX1A) {active} [nucleus] activates FOXO3 mRNA [nucleus] (PMID 25915474)
80. TF LMX1A/B (LMX1B:LMX1A) {active} [nucleus] activates NR4A2 mRNA [nucleus] (PMID 25915474)
81. TF LMX1A/B (LMX1B:LMX1A) {active} [nucleus] activates KLC1 mRNA [nucleus] (PMID 25915474)
82. TF LMX1A/B (LMX1B:LMX1A) {active} [nucleus] activates MAP1B mRNA [nucleus] (PMID 25915474)
83. TF LMX1A/B (LMX1B:LMX1A) {active} [nucleus] activates DYNC1H1 mRNA [nucleus] (PMID 25915474)
84. TF LMX1A/B (LMX1B:LMX1A) {active} [nucleus] activates DCTN1 mRNA [nucleus] (PMID 25915474)
85. TF LMX1A/B (LMX1B:LMX1A) {active} [nucleus] activates KIF1A mRNA [nucleus] (PMID 25915474)
86. TFEB mRNA [nucleus] activates autophagy [nucleus] (PMID 23610405, 26007211)
87. NRF1 mRNA [nucleus] activates mitochondrial biogenesis [nucleus] (PMID 27407143)
88. KLC1 mRNA [nucleus] activates axonal transport [nucleus] (PMID 25915474)
89. MAP1B mRNA [nucleus] activates axonal transport [nucleus] (PMID 25915474)
90. DYNC1H1 mRNA [nucleus] activates axonal transport [nucleus] (PMID 25915474)
91. DCTN1 mRNA [nucleus] activates axonal transport [nucleus] (PMID 25915474)
92. KIF1A mRNA [nucleus] activates axonal transport [nucleus] (PMID 25915474)
93. retinoic acid [nucleus] activates RXRA [nucleus] (PMID 22069189, 17592014, 25798108)

Genes: NR4A2, PITX3, LMX1B, LMX1A, FOXA1, FOXA2, RGS6, NKX6-1, PRKAA2, SOD1, SLC18A2, CFLAR, ALDH1A1, VIP, COX6A1, GCH1, GDNF, FOXO3, NDUFB8, PBX1, PARK7, FOXO1, DRD2, MIR133B, NCOR2, COX5A, BDNF, SNCA, KLC1, PIN1, TH, EN1, DYNC1H1, DCTN1, SFPQ, LRRK2, MAP1B, DDC, RET, COX5B, COX8A, SLC6A3, KCNJ6, RXRA, ADCYAP1, PIAS4, SESN3, TFEB, NRF1, KIF1A

Small molecules and drugs: retinoic acid

Outcomes and processes: pacemaking activity, axonal transport, autophagy, mitochondrial biogenesis, neuron survival, retinoic acid synthesis, dopamine metabolism